Curated chemical-gene interactions, Comparative Toxicogenomics Database
Organism: Mus musculus

Interactions in context:
- [diethyl phthalate co-treated with Dibutyl Phthalate co-treated with butylbenzyl phthalate co-treated with diisodecyl phthalate co-treated with the compound co-treated with bisphenol A co-treated with 3,5,6-trichloro-2-pyridinol co-treated with 3-phenoxybenzoic acid co-treated with Dichlorodiphenyl Dichloroethylene] results in increased expression of CRH mRNA (PMID 32518293)
- [diethyl phthalate co-treated with Dibutyl Phthalate co-treated with butylbenzyl phthalate co-treated with diisodecyl phthalate co-treated with the compound co-treated with bisphenol A co-treated with 3,5,6-trichloro-2-pyridinol co-treated with 3-phenoxybenzoic acid co-treated with Dichlorodiphenyl Dichloroethylene] results in decreased expression of CRHR1 mRNA (PMID 32518293)
- [diethyl phthalate co-treated with Dibutyl Phthalate co-treated with butylbenzyl phthalate co-treated with diisodecyl phthalate co-treated with the compound co-treated with bisphenol A co-treated with 3,5,6-trichloro-2-pyridinol co-treated with 3-phenoxybenzoic acid co-treated with Dichlorodiphenyl Dichloroethylene] results in decreased expression of CYP11A1 mRNA (PMID 32518293)
- [diethyl phthalate co-treated with Dibutyl Phthalate co-treated with butylbenzyl phthalate co-treated with diisodecyl phthalate co-treated with the compound co-treated with bisphenol A co-treated with 3,5,6-trichloro-2-pyridinol co-treated with 3-phenoxybenzoic acid co-treated with Dichlorodiphenyl Dichloroethylene] results in decreased expression of CYP11B1 mRNA (PMID 32518293)
- [diethyl phthalate co-treated with Dibutyl Phthalate co-treated with butylbenzyl phthalate co-treated with diisodecyl phthalate co-treated with the compound co-treated with bisphenol A co-treated with 3,5,6-trichloro-2-pyridinol co-treated with 3-phenoxybenzoic acid co-treated with Dichlorodiphenyl Dichloroethylene] results in increased expression of ESR2 mRNA (PMID 32518293)
- [diethyl phthalate co-treated with Dibutyl Phthalate co-treated with butylbenzyl phthalate co-treated with diisodecyl phthalate co-treated with the compound co-treated with bisphenol A co-treated with 3,5,6-trichloro-2-pyridinol co-treated with 3-phenoxybenzoic acid co-treated with Dichlorodiphenyl Dichloroethylene] results in increased expression of FKBP5 mRNA (PMID 32518293)
- [diethyl phthalate co-treated with Dibutyl Phthalate co-treated with butylbenzyl phthalate co-treated with diisodecyl phthalate co-treated with the compound co-treated with bisphenol A co-treated with 3,5,6-trichloro-2-pyridinol co-treated with 3-phenoxybenzoic acid co-treated with Dichlorodiphenyl Dichloroethylene] results in decreased expression of GRIN2B mRNA (PMID 32518293)
- [diethyl phthalate co-treated with Dibutyl Phthalate co-treated with butylbenzyl phthalate co-treated with diisodecyl phthalate co-treated with the compound co-treated with bisphenol A co-treated with 3,5,6-trichloro-2-pyridinol co-treated with 3-phenoxybenzoic acid co-treated with Dichlorodiphenyl Dichloroethylene] affects the expression of HTR1A mRNA (PMID 32518293)
- [diethyl phthalate co-treated with Dibutyl Phthalate co-treated with butylbenzyl phthalate co-treated with diisodecyl phthalate co-treated with the compound co-treated with bisphenol A co-treated with 3,5,6-trichloro-2-pyridinol co-treated with 3-phenoxybenzoic acid co-treated with Dichlorodiphenyl Dichloroethylene] results in increased expression of HTR2A mRNA (PMID 32518293)
- [diethyl phthalate co-treated with Dibutyl Phthalate co-treated with butylbenzyl phthalate co-treated with diisodecyl phthalate co-treated with the compound co-treated with bisphenol A co-treated with 3,5,6-trichloro-2-pyridinol co-treated with 3-phenoxybenzoic acid co-treated with Dichlorodiphenyl Dichloroethylene] results in decreased expression of MC2R mRNA (PMID 32518293)
- [diethyl phthalate co-treated with Dibutyl Phthalate co-treated with butylbenzyl phthalate co-treated with diisodecyl phthalate co-treated with the compound co-treated with bisphenol A co-treated with 3,5,6-trichloro-2-pyridinol co-treated with 3-phenoxybenzoic acid co-treated with Dichlorodiphenyl Dichloroethylene] affects the expression of NR3C1 mRNA (PMID 32518293)
- [diethyl phthalate co-treated with Dibutyl Phthalate co-treated with butylbenzyl phthalate co-treated with diisodecyl phthalate co-treated with the compound co-treated with bisphenol A co-treated with 3,5,6-trichloro-2-pyridinol co-treated with 3-phenoxybenzoic acid co-treated with Dichlorodiphenyl Dichloroethylene] results in decreased expression of NR3C2 mRNA (PMID 32518293)
- [diethyl phthalate co-treated with Dibutyl Phthalate co-treated with butylbenzyl phthalate co-treated with diisodecyl phthalate co-treated with the compound co-treated with bisphenol A co-treated with 3,5,6-trichloro-2-pyridinol co-treated with 3-phenoxybenzoic acid co-treated with Dichlorodiphenyl Dichloroethylene] results in increased expression of OXT mRNA (PMID 32518293)
- [diethyl phthalate co-treated with Dibutyl Phthalate co-treated with butylbenzyl phthalate co-treated with diisodecyl phthalate co-treated with the compound co-treated with bisphenol A co-treated with 3,5,6-trichloro-2-pyridinol co-treated with 3-phenoxybenzoic acid co-treated with Dichlorodiphenyl Dichloroethylene] results in increased expression of OXTR mRNA (PMID 32518293)

Effects on cell and tissue processes:
- [diethyl phthalate co-treated with Dibutyl Phthalate co-treated with butylbenzyl phthalate co-treated with diisodecyl phthalate co-treated with the compound co-treated with bisphenol A co-treated with 3,5,6-trichloro-2-pyridinol co-treated with 3-phenoxybenzoic acid co-treated with Dichlorodiphenyl Dichloroethylene] results in increased positive regulation of locomotion involved in locomotory behavior (PMID 32518293)
- [diethyl phthalate co-treated with Dibutyl Phthalate co-treated with butylbenzyl phthalate co-treated with diisodecyl phthalate co-treated with the compound co-treated with bisphenol A co-treated with 3,5,6-trichloro-2-pyridinol co-treated with 3-phenoxybenzoic acid co-treated with Dichlorodiphenyl Dichloroethylene] results in increased positive regulation of organ growth, in Adrenal Glands (PMID 32518293)
- [diethyl phthalate co-treated with Dibutyl Phthalate co-treated with butylbenzyl phthalate co-treated with diisodecyl phthalate co-treated with the compound co-treated with bisphenol A co-treated with 3,5,6-trichloro-2-pyridinol co-treated with 3-phenoxybenzoic acid co-treated with Dichlorodiphenyl Dichloroethylene] results in decreased social behavior (PMID 32518293)
- [diethyl phthalate co-treated with Dibutyl Phthalate co-treated with butylbenzyl phthalate co-treated with diisodecyl phthalate co-treated with the compound co-treated with bisphenol A co-treated with 3,5,6-trichloro-2-pyridinol co-treated with 3-phenoxybenzoic acid co-treated with Dichlorodiphenyl Dichloroethylene] affects swimming behavior (PMID 32518293)

Compound: bis(2-propylheptyl)phthalate (MeSH C000595304)
